Depatuxizumab mafodotin (USAN/INN)
KEGG drug D11019
Also called: Depatuxizumab mafodotin (genetical recombination) (JAN)

Properties
Type: Antibody-drug conjugate

Efficacy
Antineoplastic

Comment
See Mafodotin

Cross-references
CAS: 1585973-65-4
PubChem: 348350491
